ATP7A
Organism: Homo sapiens
Protein name: Copper-transporting ATPase 1

Ligands in cell-cell communication lists:
1. Estrone sulfate: listed by MetaLinksDB; metabolite activation; score 737